# epithelial cell adhesion molecule
KEGG ortholog K06737
Symbol: EPCAM, TACSTD1, CD326

Pathways
  Virion - Hepatitis viruses (map03272)

Diseases
  Congenital diarrhea (H01174)
  Hereditary nonpolyposis colorectal cancer (H02565)

Functional classification
  KEGG Orthology (KO) > Brite Hierarchies > Protein families: signaling and cellular processes > Exosome
  KEGG Orthology (KO) > Brite Hierarchies > Protein families: signaling and cellular processes > CD molecules
  Exosome > Exosomal proteins > Exosomal proteins of epithelial cells
  Exosome > Exosomal proteins > Exosomal proteins of colorectal cancer cells
  CD molecules > Proteins

Genes in model organisms
  Homo sapiens (human): EPCAM
  Mus musculus (house mouse): Epcam
  Rattus norvegicus (rat): Epcam
  Danio rerio (zebrafish): epcam

References
  Strnad J et al. Molecular cloning and characterization of a human adenocarcinoma/epithelial cell surface antigen complementary DNA. Cancer Res 49:314-7 (1989) PMID:2463074
